rplp1 (ZFIN:ZDB-GENE-030131-8663)
Organism: Danio rerio
Type: Gene Ontology causal activity model

Annotated activities:
- rplp1 acts causally upstream of or within erythrocyte differentiation [PMID 24417973]